GLT25D2: innate immunity interactions
Curated in InnateDB. Organism: Homo sapiens.

- EGR1 interacts with GLT25D2 (physical association; GLT25D2 dna). chromatin immunoprecipitation assay, prostate cancer cell line, PMID 19032775